# (Z)-phenylacetaldehyde-oxime,NADPH:oxygen oxidoreductase (adding cysteine)
KEGG reaction R08653

## Equation
(Z)-Phenylacetaldehyde oxime + L-Cysteine + NADPH + Oxygen + H+ <=> S-(Phenylacetothiohydroximoyl)-L-cysteine + NADP+ + 2 H2O

## Compounds
- H2O (C00001, H2O)
- NADPH (C00005, C21H30N7O17P3)
- NADP+ (C00006, C21H29N7O17P3)
- Oxygen (C00007, O2)
- H+ (C00080, H)
- L-Cysteine (C00097, C3H7NO2S)
- (Z)-Phenylacetaldehyde oxime (C16075, C8H9NO)
- S-(Phenylacetothiohydroximoyl)-L-cysteine (C17237, C11H14N2O3S)

## Substrate-product pairs
- NADPH / NADP+ (RC00001)
- L-Cysteine / S-(Phenylacetothiohydroximoyl)-L-cysteine (RC01705)
- (Z)-Phenylacetaldehyde oxime / S-(Phenylacetothiohydroximoyl)-L-cysteine (RC02210)

## Enzymes
- (EC 1.14.-.-)

## Orthologs
- aromatic aldoxime N-monooxygenase (CYP83B1, K11818): Arabidopsis CYP83B1

## Comment
- multi-step reaction (similar to R08168, R08607+R08608)
